Gene Expression Analyses Implicate an Alternative Splicing Program in Regulating Contractile Gene Expression and Serum Response Factor Activity in Mice
Gene Expression Analyses Implicate an Alternative Splicing Program in Regulating Contractile Gene Expression and Serum Response Factor Activity in Mice. Twishasri Dasgupta, et al. PLoS One. 2013;8(2):e56590. PMC3577904, F3

The SRF network was identified as the most affected transcription factor network in MHC-CELFΔ mice using Ingenuity Pathway Analysis software. Two up-stream inhibitors of SRF activity, Hopx and Fhl2, are down-regulated (blue circles) in MHC-CELFΔ hearts, while nine down-stream targets of SRF are up-regulated (red circles). Srf levels are unchanged. The saturation level (blue and red circles) reflects the relative fold change in MHC-CELFΔ mice relative to wild type.

Automatic matches of the figure's words to Homo sapiens gene names (unchecked): CASQ1, ACTA1, NPPB, HOPX, FOS, SRF, EGR1, FHL2, RCAN1, FHL1, TPM2
Automatic matches of the figure's words to Mus musculus gene names (unchecked): Casq1, Acta1, Nppb, Hopx, Fos, Srf, Egr1, Fhl2, Rcan1, Fhl1, Tpm2
